ATF3 (activating transcription factor 3)
Homo sapiens, OmniPath curated transcription factor targets

Targets, with the resources that list them (286):
- NGDN: ENCODE-proximal
- AMDHD2: ENCODE-proximal
- DDX51: ENCODE-proximal
- WASHC5: ENCODE-proximal
- DHRS2: ENCODE-proximal
- MTRNR2L4: ENCODE-distal
- NEURL4: ENCODE-proximal
- SNX16: ENCODE-proximal
- GNAZ: ENCODE-proximal
- FTCD (formimidoyltransferase cyclodeaminase): ENCODE-distal
- PDAP1: ENCODE-proximal
- ZNF292: ENCODE-proximal
- SULT2A1: ENCODE-distal
- ETFB: ENCODE-distal
- CCDC116: ENCODE-proximal
- TP53: CollecTRI, DoRothEA, ExTRI, GEREDB, TRRUST; PMID 11792711, 12161427, 15102941, 20197462, 22991139
- CNPPD1: ENCODE-proximal
- PSMB6: ENCODE-proximal
- MFSD1: ENCODE-proximal
- NEDD8: ENCODE-proximal
- EMC8 (ER membrane protein complex subunit 8): ENCODE-proximal
- ZNF133: ENCODE-proximal
- SDF2L1: ENCODE-proximal
- NTHL1: ENCODE-proximal
- ERP29: ENCODE-proximal
- SPPL3: ENCODE-proximal
- BOD1: ENCODE-proximal
- CD82: CollecTRI, DoRothEA, ExTRI, TRRUST; PMID 21454613
- TSR3: ENCODE-proximal
- MCOLN1: ENCODE-proximal
- PRORP: ENCODE-proximal
- ZNF280A: ENCODE-proximal
- PI4KA: ENCODE-proximal
- ANKRD30BL: ENCODE-proximal
- COL6A1: ENCODE-distal
- MRPL55: ENCODE-proximal
- CCDC124: ENCODE-proximal
- PHKB: ENCODE-proximal
- ACAD9: ENCODE-proximal
- NOP9: ENCODE-proximal
- NFKBIA: ENCODE-proximal
- GABARAP: ENCODE-proximal
- RBM15B: ENCODE-proximal
- NFX1: ENCODE-proximal
- TBL3: ENCODE-proximal
- IFNG: CollecTRI, CytReg, DoRothEA, ExTRI, TRRUST; PMID 18268321, 18802113, 20002170, 20304822, 24951825
- CCL5: CollecTRI, CytReg, DoRothEA, DoRothEA-A, HTRI, HTRIdb, TRRUST; PMID 10760799
- PSME2: ENCODE-proximal
- NAPA: ENCODE-proximal
- ATP6V1C1: ENCODE-proximal
- ZNF76: ENCODE-proximal
- DNAJC8: ENCODE-proximal
- PRAME: ENCODE-proximal
- COMMD9: ENCODE-proximal
- RSPH14: ENCODE-proximal
- UTP25: ENCODE-proximal
- DFFA: ENCODE-proximal
- PMF1: ENCODE-proximal
- DHX35: ENCODE-proximal
- PPIL2: ENCODE-proximal
- UBE2Q1 (ubiquitin conjugating enzyme E2 Q1): ENCODE-proximal
- ABT1: DoRothEA, ENCODE-proximal, ReMap
- APEX1: ENCODE-proximal
- CEP162: ENCODE-proximal
- SPNS1 (SPNS lysolipid transporter 1, lysophospholipid): ENCODE-proximal
- LDLR: CollecTRI, DoRothEA, DoRothEA-A, ExTRI, HTRI, HTRIdb, ReMap, TRRUST; PMID 21294679
- CD7 (CD7 molecule): ENCODE-distal
- FANCD2: ENCODE-proximal
- PIP4P1: ENCODE-proximal
- STMN1: ENCODE-proximal
- AK4: CollecTRI, DoRothEA, TRRUST; PMID 23002211
- CLEC16A: DoRothEA, ENCODE-proximal, ReMap
- SDR39U1: ENCODE-proximal
- FAF1 (Fas associated factor 1): ENCODE-proximal
- FAM174C: ENCODE-proximal
- ANAPC2 (anaphase promoting complex subunit 2): ENCODE-proximal
- STRN3: ENCODE-proximal
- RLF: ENCODE-proximal
- RALGAPA1: ENCODE-proximal
- CWC25: ENCODE-proximal
- HSPD1: ENCODE-proximal
- SPATA25: ENCODE-proximal
- WWP2: ENCODE-proximal
- TINF2: ENCODE-proximal
- COX6A1: ENCODE-proximal
- HEXA-AS1: ENCODE-proximal
- RPUSD4: ENCODE-proximal
- PCLAF: DoRothEA, TRRUST; PMID 19219066
- NUP153: ENCODE-proximal
- CUTA: ENCODE-proximal
- DZANK1: ENCODE-proximal
- TPP1: ENCODE-proximal
- EIF2B1: ENCODE-proximal
- HAGH: ENCODE-proximal
- CACUL1: ENCODE-proximal
- GBA1: ENCODE-proximal
- SNAP29: ENCODE-proximal
- AP4S1: DoRothEA, ENCODE-proximal, ReMap
- SLC7A5P2: ENCODE-proximal
- CTSA: ENCODE-proximal
- GET4: ENCODE-proximal
- RMND1: ENCODE-proximal
- NAGPA: ENCODE-proximal
- EMC3: ENCODE-proximal
- GLYR1: ENCODE-proximal
- ZFP64: ENCODE-proximal
- LAMP1: ENCODE-proximal
- CNOT11: ENCODE-proximal
- TSSK4: ENCODE-proximal
- ATP6V0C: ENCODE-proximal
- NOTUM: ENCODE-distal
- PABPN1: ENCODE-proximal
- CIAO3: ENCODE-proximal
- EMC9: ENCODE-proximal
- CFL2 (cofilin 2): ENCODE-proximal
- CLN3: ENCODE-proximal
- VPS33A: ENCODE-proximal
- NEURL2 (neuralized E3 ubiquitin protein ligase 2): ENCODE-proximal
- DCAF11: ENCODE-proximal
- GMPR2: ENCODE-proximal
- NUP214: ENCODE-proximal
- SDR42E1 (short chain dehydrogenase/reductase family 42E, member 1): ENCODE-distal
- YPEL1: ENCODE-proximal
- FANK1: ENCODE-proximal
- CTU2: ENCODE-proximal
- GTF2H3: ENCODE-proximal
- ATP6V0B: ENCODE-proximal
- HSPE1: ENCODE-proximal
- SLC35A5: ENCODE-proximal
- DNPH1: ENCODE-proximal
- SELE: ARACNe-GTEx, CollecTRI, DoRothEA, ExTRI, TRRUST; PMID 10964678
- ABL1: ENCODE-proximal
- HOXC13 (homeobox C13): ENCODE-proximal
- UCKL1: ENCODE-proximal
- PKN2: ENCODE-proximal
- WASHC2C: ENCODE-proximal
- DEXI: ENCODE-proximal
- SIRAL1: ENCODE-proximal
- TSC2: ENCODE-proximal
- DHDDS: CollecTRI, ENCODE-proximal, ExTRI; PMID 21927023
- DVL2: ENCODE-proximal
- TMEM230: ENCODE-proximal
- HEXA: ENCODE-proximal
- PIGU: ENCODE-proximal
- HOXA7: ENCODE-proximal
- SSU72: ENCODE-proximal
- PPP1R3E: ENCODE-proximal
- TFPT (TCF3 fusion partner): ENCODE-proximal
- AP5Z1: ENCODE-proximal
- EIF2S2: ENCODE-proximal
- PHAF1 (phagophore assembly factor 1): ENCODE-proximal
- RPS6KB2: ENCODE-proximal
- TRMT61B: ENCODE-proximal
- QRFP: ENCODE-proximal
- ITFG1: ENCODE-proximal
- IDH3B: ENCODE-proximal
- RAB36: ENCODE-proximal
- WASHC2A: ENCODE-proximal
- ADIPOR1: CollecTRI, DoRothEA, ExTRI, TRRUST; PMID 20696134
- AGRP: CollecTRI, ENCODE-proximal, ExTRI; PMID 23462798
- LAMC3: ENCODE-proximal
- THTPA: ENCODE-proximal
- ATXN1L: ENCODE-proximal
- PLEKHG3: ENCODE-distal
- YDJC: ENCODE-proximal
- KAT5: ENCODE-proximal
- SUMF1: ENCODE-proximal
- NLE1: ENCODE-proximal
- THUMPD1: ENCODE-proximal
- UBE2B (ubiquitin conjugating enzyme E2 B): ENCODE-proximal
- HPS5: ENCODE-proximal
- DDIT3: ARACNe-GTEx, CollecTRI, DoRothEA, ExTRI, GOA, NTNU.Curated, TRRUST; PMID 10085237, 14729979, 22753726, 9343434
- CDK4: ENCODE-proximal
- CRLS1: ENCODE-proximal
- SLC38A7: ENCODE-proximal
- GDF15 (growth differentiation factor 15): ARACNe-GTEx, CollecTRI, DoRothEA, DoRothEA-A, ExTRI, NTNU.Curated, ReMap, SIGNOR, TRRUST; PMID 15670751, 16286461, 20110283, 23178451
- SSNA1: ENCODE-proximal
- FBXO33: ENCODE-proximal
- CBLN3: ENCODE-proximal
- BAX: CollecTRI, ENCODE-proximal, ExTRI; PMID 18644986
- RRP1: ENCODE-proximal
- ABHD4 (abhydrolase domain containing 4, N-acyl phospholipase B): ENCODE-proximal
- GNPTG: ENCODE-proximal
- CHMP4A: ENCODE-proximal
- RPIA: ENCODE-proximal
- BLOC1S1: ENCODE-proximal
- CTNS: ENCODE-proximal
- COQ7: ENCODE-proximal
- TMEM208: ENCODE-proximal
- NPTN: ENCODE-proximal
- KLHL12: ENCODE-proximal
- UBAP2: ENCODE-proximal
- CTNNBL1: ENCODE-proximal
- GATC: ENCODE-proximal
- PCK2: CollecTRI, ENCODE-proximal, GEREDB; PMID 11916968
- CHMP4B: ENCODE-proximal
- SGTA: ENCODE-proximal
- FAHD1: ENCODE-proximal
- ZNF507: ENCODE-proximal
- PHF23: ENCODE-proximal
- TIMM13: ENCODE-proximal
- LAMTOR1: ENCODE-proximal
- ATP6V0D1 (ATPase H+ transporting V0 subunit d1): ENCODE-proximal
- RANBP1: ENCODE-proximal
- KHNYN (KH and NYN domain containing): ENCODE-proximal
- SULF2: ENCODE-distal
- COMMD4: ENCODE-proximal
- ATP6V1H: ENCODE-proximal
- NBPF1: ENCODE-proximal
- WFDC3: ENCODE-proximal
- DNTTIP1: ENCODE-proximal
- DHRS1: ENCODE-proximal
- KMT2A: ENCODE-proximal
- MTHFR (methylenetetrahydrofolate reductase): ENCODE-proximal
- MZF1: ENCODE-proximal
- RETREG2: ENCODE-proximal
- RBM42: ENCODE-proximal
- NUBPL (NUBP iron-sulfur cluster assembly factor, mitochondrial): ENCODE-proximal
- BCR: DoRothEA, ENCODE-proximal, ReMap
- BOLA1: ENCODE-proximal
- PSME1: ENCODE-proximal
- RCBTB1: ENCODE-proximal
- CLCN7: ENCODE-proximal
- ASNS: CollecTRI, DoRothEA, DoRothEA-A, ExTRI, HTRI, HTRIdb, NTNU.Curated, RegNetwork, SIGNOR, TRED, TRRUST; PMID 12881527, 15385533, 18840095
- POLR3F: ENCODE-proximal
- MMP2: CollecTRI, DoRothEA, ExTRI, GEREDB, TRRUST; PMID 11792711, 15102941, 15280448, 18377912, 20560878
- ID1: CollecTRI, DoRothEA, ExTRI, FANTOM4, TRRUST; PMID 20565867, 21467165
- TRMO: ENCODE-proximal
- SNX12: ENCODE-proximal
- AFF4: ENCODE-proximal
- IRF9: ENCODE-proximal
- NCOA5: ENCODE-proximal
- GALNS: ENCODE-proximal
- DCPH1: ENCODE-proximal
- AJUBA (ajuba LIM protein): ENCODE-proximal
- MARCHF8 (membrane associated ring-CH-type finger 8): ENCODE-proximal
- COX4I1: ENCODE-proximal
- ORMDL3: ENCODE-proximal
- LONP1: ENCODE-proximal
- RNF166: ENCODE-proximal
- PENK: CollecTRI, DoRothEA, ExTRI, GEREDB, TRRUST; PMID 7935470, 8152431
- BUD31 (BUD31 spliceosome associated protein): ENCODE-proximal
- FIBCD1: ENCODE-proximal
- RNASEK: ENCODE-proximal
- AIF1L: ENCODE-proximal
- GNS: ENCODE-proximal
- ADIPOR2: CollecTRI, DoRothEA, ExTRI, TRRUST; PMID 20423458, 20696134
- CLCN6: ENCODE-proximal
- ATP6V1G1: ENCODE-proximal
- KLF1 (KLF transcription factor 1): ENCODE-distal
- LRPPRC: ENCODE-distal
- GZF1: ENCODE-proximal
- NSMCE2: DoRothEA, ENCODE-proximal, ReMap
- AP5S1: ENCODE-proximal
- WDR81: ENCODE-proximal
- DAD1: ENCODE-proximal
- PNN: ENCODE-proximal
- GAA: ENCODE-proximal
- TRMT2A: ENCODE-proximal
- TRIAP1 (TP53 regulated inhibitor of apoptosis 1): ENCODE-proximal
- OSGEP: ENCODE-proximal
- RRAGC: ENCODE-proximal
- FAAP100: ENCODE-proximal
- TSN: ENCODE-proximal
- GTF2H1: ENCODE-proximal
- IPO4 (importin 4): ENCODE-proximal
- SRP54: ENCODE-proximal
- TRAPPC2L: ENCODE-proximal
- ATG3: ENCODE-proximal
- NOC4L: ENCODE-proximal
- AP1G2: ENCODE-proximal
- ILF3: ENCODE-proximal
- MDP1: ENCODE-proximal
- TRAPPC6B: ENCODE-proximal
- SLC36A1: ENCODE-proximal
- PPIL4: ENCODE-proximal
- UNC45B: ENCODE-proximal
- GGCX: ENCODE-proximal
- PCNA: ENCODE-proximal
- SLC25A1: ENCODE-proximal
- EPRS1: ENCODE-proximal
- PPP2R3C: ENCODE-proximal
- RAD9A: DoRothEA, ENCODE-proximal, HOCOMOCO, ReMap
- ZBTB40: ENCODE-proximal
- BCL2L2: ENCODE-proximal
- ADAR: ENCODE-proximal
